RBM8A: pathway-derived functional interactions
Reactome functional interaction network. Organism: Homo sapiens.

- RBM8A acts on [catalysis, same complex, shared input] C9ORF78, CACTIN, DDX41, DHX8, FAM32A, FAM50A, LENG1, NKAP, NXF1, NXF2, NXT1, PRKRIP1, PRPF18, SDE2, SLU7, STEEP1.
- RBM8A acts on [catalysis, shared input] CWF19L2, GCFC2, TFIP11.
- RBM8A acts on and is acted on by [catalysis, same complex, shared input] DHX15.
- RBM8A is acted on by [activation, same complex, shared input] AAAS, NDC1, NUP107, NUP133, NUP153, NUP155, NUP160, NUP188, NUP205, NUP210, NUP214, NUP35, NUP37, NUP42, NUP43, NUP50, NUP54, NUP58, NUP62, NUP85, NUP88, NUP93, NUP98, POM121, POM121C, RAE1, RANBP2, SEC13, SEH1L, TPR.
- RBM8A is acted on by [activation] GLE1.
- RBM8A is acted on by [catalysis, same complex, shared input] ACIN1, ALYREF, AQR, BCAS2, BUD31, CCDC12, CDC40, CDC5L, CHERP, CLP1, CPSF6, CPSF7, CRNKL1, CTNNBL1, CWC15, CWC22, DDX39B, DDX46, DDX5, EFTUD2, EIF4A3, FUS, GTF2F1, GTF2F2, HNRNPA1, HNRNPA2B1, HNRNPA3, HNRNPC, HNRNPD, HNRNPF, HNRNPH1, HNRNPH2, HNRNPK, HNRNPL, HNRNPM, HNRNPR, HNRNPU, HSPA8, ISY1, MTREX, NCBP1, NCBP2, NUDT21, PCBP1, PCBP2, PCF11, PHF5A, PLRG1, PNN, POLR2A, POLR2B, POLR2C, POLR2D, POLR2E, POLR2F, POLR2G, POLR2H, POLR2I, POLR2J, POLR2K, POLR2L, PPIE, PPIL1, PPIL2, PPIL3, PQBP1, PRCC, PRPF19, PRPF8, PTBP1, PUF60, RBM10, RBM17, RBM22, RBMX, RNPS1, SAP18, SMNDC1, SNRNP200, SNRNP40, SNRPA1, SNRPB, SNRPB2, SNRPD1, SNRPD2, SNRPD3, SNRPE, SNRPF, SNRPG, SNRPN, SNW1, SRRM1, SRRM2, SRRT, SRSF1, SRSF10, SRSF11, SRSF12, SRSF2, SRSF3, SRSF4, SRSF5, SRSF6, SRSF7, SRSF8, SRSF9, TRA2B, U2SURP, WBP11, XAB2, YBX1, ZNF830.
- RBM8A is acted on by [catalysis, shared input] BUD13, CWC27, DDX42, DHX16, GPKOW, MFAP1, RBMX2, RNF113A, SF3A1, SF3A2, SF3A3, SF3B1, SF3B2, SF3B3, SF3B4, SF3B5, SF3B6, SNIP1.
- RBM8A is functionally linked, without direction, to [same complex, shared input] CASC3, CHTOP, CWC25, DDX39A, DHX35, DHX38, EIF4G1, ETF1, FAU, GPATCH1, GSPT1, GSPT2, NSRP1, PABPC1, POLDIP3, PPIG, PPIL4, PPP2CA, PPP2R1A, PPP2R2A, PPWD1, RPL10, RPL10A, RPL11, RPL12, RPL13, RPL13A, RPL14, RPL15, RPL17, RPL18, RPL18A, RPL19, RPL21, RPL22, RPL23, RPL23A, RPL24, RPL26, RPL27, RPL27A, RPL28, RPL29, RPL3, RPL30, RPL31, RPL32, RPL34, RPL35, RPL35A, RPL36, RPL36A, RPL37, RPL37A, RPL38, RPL39, RPL4, RPL41, RPL5, RPL6, RPL7, RPL7A, RPL8, RPL9, RPLP0, RPLP1, RPLP2, RPS10, RPS11, RPS12, RPS13, RPS14, RPS15, RPS15A, RPS16, RPS17, RPS18, RPS19, RPS2, RPS20, RPS21, RPS23, RPS24, RPS25, RPS26, RPS27, RPS27A, RPS28, RPS29, RPS3, RPS3A, RPS4X, RPS4Y1, RPS5, RPS6, RPS7, RPS8, RPS9, RPSA, SARNP, SMG1, SMG5, SMG6, SMG7, SMG8, SMG9, SYF2, THOC1, THOC2, THOC3, THOC5, THOC6, THOC7, UBA52, UPF1, UPF3B, WDR70, YJU2, ZC3H11A.
- RBM8A is functionally linked, without direction, to [same complex] CPSF1, CPSF2, CPSF3, CPSF4, CSTF1, CSTF2, CSTF2T, CSTF3, FIP1L1, MAGOH, MAGOHB, PABPN1, PAPOLA, SYMPK, U2AF1, U2AF1L4, U2AF2, UPF2, UPF3A, WDR33.
- RBM8A is functionally linked, without direction, to [shared input] DCP1A, PNRC2.